A KEGG ortholog group

Pathways
- p53 signaling pathway (map04115)
- Ferroptosis (map04216)

Diseases
- Hypochromic microcytic anemia (H01196)

Functional classification
- KEGG Orthology (KO) > Brite Hierarchies > Protein families: genetic information processing > Membrane trafficking
- Membrane trafficking > Exocytosis > Others > Others

The ortholog described above: metalloreductase STEAP3
KEGG ortholog K10142
Symbol: STEAP3, TSAP6
EC: 1.16.1.-

Genes in model organisms
- Homo sapiens (human): STEAP3
- Mus musculus (house mouse): Steap3
- Rattus norvegicus (rat): Steap3
- Danio rerio (zebrafish): steap3

Cross-references
- TC: 5.B.6.1.1

References
- Ohgami RS et al. The Steap proteins are metalloreductases. Blood 108:1388-94 (2006) doi:10.1182/blood-2006-02-003681
